# GBGT1, globoside alpha-1,3-N-acetylgalactosaminyltransferase 1 (Homo sapiens)

Lipid-related gene in the LIPID MAPS Proteome Database (LMP004575). Gene ID 26301. UniProt Q8N5D6.

Synonyms: A3GALNT; FS; UNQ2513
Map Location: 9q34.13-q34.3
EC Number: 2.4.1.-
Summary: This gene encodes a glycosyltransferase that plays a role in the synthesis of Forssman glycolipid (FG), a member of the globoseries glycolipid family. Glycolipids such as FG form attachment sites for the binding of pathogens to cells; expression of this protein may determine host tropism to microorganisms. Alternative splicing results in multiple transcript variants. [provided by RefSeq, Dec 2013]
Cofactor: Name=Mn(2+); Xref=ChEBI
Function: Catalyzes the formation of some glycolipid via the addition of N-acetylgalactosamine (GalNAc) in alpha-1,3-linkage to some substrate. Glycolipids probably serve for adherence of some pathogens.
Pathway: Protein modification; protein glycosylation.
Similarity: Belongs to the glycosyltransferase 6 family.
Subcellular Location: Golgi apparatus membrane ; Single-pass type II membrane protein .
Tissue Specificity: Widely expressed. Expressed at higher level in placenta, ovary and peripheral blood leukocyte, whereas it is weakly expressed in liver, thymus, and testis.
KEGG pathways: Glycosphingolipid biosynthesis - globo series; Metabolic pathways
GO function: globoside alpha-N-acetylgalactosaminyltransferase activity (IEA); metal ion binding (IEA)
GO process: glycolipid biosynthetic process (TAS); protein glycosylation (IEA)
GO component: Golgi apparatus (IEA); integral component of membrane (IEA)
Domains: Glycosyl transferase, family 6; Nucleotide-diphospho-sugar transferases